FT1, galactoside 2-alpha-L-fucosyltransferase (Arabidopsis thaliana)
============================================================

Lipid-related gene in the LIPID MAPS Proteome Database (LMP010236). Gene ID 814851. UniProt Q9SWH5.

Synonyms: 2)-FUCOSYLTRANSFERASE; A-(1; ARABIDOPSIS THALIANA FUCOSYLTRANSFERASE 1; ATFT1; ATFUT1; FT1; fucosyltransferase 1; MUR2; MURUS 2; T18E12.11; T18E12_11; XYLOGLUCAN FUCOSYLTRANSFERASE
EC Number: 2.4.1.69
Summary: member of Glycosyltransferase Family- 37
Catalytic Activity: GDP-beta-L-fucose + beta-D-galactosyl-(1->3)- N-acetyl-beta-D-glucosaminyl-(1->3)-beta-D-galactosyl-(1->4)-beta- D-glucosyl-(1<->1)-ceramide = GDP + alpha-L-fucosyl-(1->2)-beta-D- galactosyl-(1->3)-N-acetyl-beta-D-glucosaminyl-(1->3)-beta-D- galactosyl-(1->4)-beta-D-glucosyl-(1<->1)-ceramide.
Function: Involved in cell wall biosynthesis. Is both necessary and sufficient for the addition of the terminal fucosyl residue on xyloglucan side chains, but is not involved in the fucosylation of other cell wall components. {ECO:0000269 PubMed:10373113, ECO:0000269 PubMed:11743104, ECO:0000269 PubMed:11854459, ECO:0000269 PubMed:14730072}.
Pathway: Protein modification; protein glycosylation.
Similarity: Belongs to the glycosyltransferase 37 family. {ECO:0000305}.
Subcellular Location: Golgi apparatus, Golgi stack membrane {ECO:0000269 PubMed:21143678}; Single-pass type II membrane protein {ECO:0000269 PubMed:21143678}. Note=Membrane-bound form in trans cisternae of Golgi.
Tissue Specificity: Expressed in roots, stems, leaves, flowers, siliques and seedlings. {ECO:0000269 PubMed:11743104}.
BioCyc pathways: xyloglucan biosynthesis
GO function: fucosyltransferase activity (ISS); galactoside 2-alpha-L-fucosyltransferase activity (IEA)
GO process: cell wall biogenesis (IEA); cell wall organization (IEA); fucosylation (ISS); protein glycosylation (IEA); xyloglucan biosynthetic process (IDA)
GO component: Golgi apparatus (IDA); integral component of membrane (IEA)
Domains: Xyloglucan fucosyltransferase